Caption: KEGG pathway maps showing differentially expressed genes following cisplatin treatment. (A) Calcium signaling pathway highlighting upregulated genes (Z ≥ 2), including CAMK, GPCR, PLCB, and voltage-dependent calcium channel subunits (CaV1, CaV2, CaV3). (B) Neuroactive ligand-receptor interaction pathway highlighting downregulated genes (Z ≤ −2), including GABRA1, CHRM1, TRHR, and GRPR. Red-highlighted genes indicate differential expression identified by microarray analysis
Paper: Exploratory Gene Expression Profiling of Cisplatin-Induced Neurotoxicity in Rat Brain. Osvaldo Torres-Pineda, et al. Int J Mol Sci. 2025 Nov;26(21). PMC12609972, F4
Pathway figure: KEGG pathway maps showing differentially expressed genes following cisplatin treatment
